Compound: Glycochenodeoxycholate 7-sulfate
KEGG compound C15559

Properties:
Formula: C26H43NO8S
Exact mass: 529.2709
Mol weight: 529.6865

Reactions:
3'-Phosphoadenylyl sulfate + Glycochenodeoxycholate <=> Adenosine 3',5'-bisphosphate + Glycochenodeoxycholate 7-sulfate (R07289, EC 2.8.2.34)

Classification:
Lipids > ST  Sterol lipids > ST05 Steroid conjugates > ST0503 Glycine conjugates

Cross-references:
PubChem: 17396551
ChEBI: 52031
LIPIDMAPS: LMST05030005
NIKKAJI: J2.795.006J
